# S1a-S2a:*-C5a:C1b-C1b (part 1 of 3)
KEGG reaction class RC00004 (atom-type changes at the reaction centre, the different atoms and the matched atoms)

## Substrate-product pairs
* CoA / Acetyl-CoA
* CoA / Acyl-CoA
* CoA / Malonyl-CoA
* CoA / Succinyl-CoA
* CoA / Propanoyl-CoA
* CoA / Butanoyl-CoA
* CoA / Palmitoyl-CoA
* CoA / p-Coumaroyl-CoA
* CoA / Oxalyl-CoA
* CoA / Caffeoyl-CoA
* CoA / Acetoacetyl-CoA
* CoA / (S)-3-Hydroxy-3-methylglutaryl-CoA
* CoA / Feruloyl-CoA
* CoA / Sinapoyl-CoA
* CoA / Stearoyl-CoA
* CoA / Oleoyl-CoA
* CoA / Benzoyl-CoA
* CoA / Glutaryl-CoA
* CoA / Itaconyl-CoA
* CoA / Cinnamoyl-CoA
* CoA / (3S)-Citryl-CoA
* CoA / Phenylacetyl-CoA
* CoA / 2,3-Dehydroacyl-CoA
* CoA / 2-Methylpropanoyl-CoA
* CoA / (S)-Methylmalonyl-CoA
* CoA / 2-Furoyl-CoA
* CoA / Pentanoyl-CoA
* CoA / 2-Methylbutanoyl-CoA
* CoA / Pimeloyl-CoA
* CoA / (R)-Methylmalonyl-CoA
* CoA / Choloyl-CoA
* CoA / Lauroyl-CoA
* CoA / Biotinyl-CoA
* CoA / Octanoyl-CoA
* CoA / Eicosanoyl-CoA
* CoA / Linoleoyl-CoA
* CoA / Phytanoyl-CoA
* CoA / Anthraniloyl-CoA
* CoA / Arachidonyl-CoA
* CoA / Methylmalonyl-CoA
* CoA / Tetradecanoyl-CoA
* CoA / (E,E)-Piperoyl-CoA
* CoA / 4-Fluorobenzoyl-CoA
* CoA / Long-chain acyl-CoA
* CoA / 3-Methylbutanoyl-CoA
* CoA / 4-Hydroxybenzoyl-CoA
* CoA / gamma-Linolenoyl-CoA
* CoA / 3-Methylcrotonyl-CoA
* CoA / 2-Succinylbenzoyl-CoA
* CoA / omega-Carboxyacyl-CoA
* CoA / 2-Methylbut-2-enoyl-CoA
* CoA / (R)-3-Hydroxybutanoyl-CoA
* CoA / 8,11,14-Eicosatrienoyl-CoA
* CoA / 3-Hydroxy-2-methylpropanoyl-CoA
* CoA / L-Malyl-CoA
* CoA / 3alpha,7alpha-Dihydroxy-5beta-cholestanoyl-CoA
* CoA / 3alpha,7alpha,12alpha-Trihydroxy-5beta-cholestanoyl-CoA
* CoA / 2-Amino-5-oxocyclohex-1-enecarbonyl-CoA
* CoA / 3-Hydroxybenzoyl-CoA
* CoA / Hexanoyl-CoA
* CoA / Decanoyl-CoA
* CoA / Chenodeoxycholoyl-CoA
* CoA / 4-Hydroxyphenylacetyl-CoA
* CoA / 3-Hydroxypropionyl-CoA
* CoA / 3-Oxopropionyl-CoA
* CoA / (S)-3-Hydroxyisobutyryl-CoA
* CoA / 2-Methylfumaryl-CoA
* CoA / 4-Chlorobenzoyl-CoA
* CoA / Malonamoyl-CoA
* CoA / 2,4-Dichlorobenzoyl-CoA
* CoA / Benzoylacetyl-CoA
* CoA / [(1R)-2,2,3-Trimethyl-5-oxocyclopent-3-enyl]acetyl-CoA
* CoA / 4,8,12-Trimethyltridecanoyl-CoA
* CoA / Cyclohexane-1-carbonyl-CoA
* CoA / 4-Hydroxybutyryl-CoA
* CoA / (3R)-3-Isopropenyl-6-oxoheptanoyl-CoA
* CoA / Perillyl-CoA
* CoA / trans-2-Methyl-5-isopropylhexa-2,5-dienoyl-CoA
* CoA / cis-2-Methyl-5-isopropylhexa-2,5-dienoyl-CoA
* CoA / 3-Isopropylbut-3-enoyl-CoA
* CoA / N-Methylanthraniloyl-CoA
* CoA / C26-CoA
* CoA / 5-Hydroxyferuloyl-CoA
* CoA / 3,5-Dihydroxyphenylacetyl-CoA
* CoA / Pseudoecgonyl-CoA
* CoA / 2-Naphthoyl-CoA
* CoA / Adipyl-CoA
* CoA / 5-Carboxy-2-pentenoyl-CoA
* CoA / S-2-(Indol-3-yl)acetyl-CoA
* CoA / Phenylglyoxylyl-CoA
* CoA / 1,4-Dihydroxy-2-naphthoyl-CoA
* CoA / (25R)-3alpha,7alpha,12alpha-Trihydroxy-5beta-cholestan-26-oyl-CoA
* CoA / (S)-2-Methylbutanoyl-CoA
* CoA / (9Z,12Z,15Z)-Octadecatrienoyl-CoA
* CoA / (5Z,8Z,11Z,14Z,17Z)-Icosapentaenoyl-CoA
* CoA / (7Z,10Z,13Z,16Z,19Z)-Docosapentaenoyl-CoA
* CoA / (4Z,7Z,10Z,13Z,16Z,19Z)-Docosahexaenoyl-CoA
* CoA / (7Z,10Z,13Z,16Z)-Docosatetraenoyl-CoA
* CoA / (4Z,7Z,10Z,13Z,16Z)-Docosapentaenoyl-CoA
* CoA / (11Z,14Z,17Z)-Icosatrienoyl-CoA
* CoA / (11Z,14Z)-Icosadienoyl-CoA
* CoA / Cyclopropanecarboxyl-CoA
* CoA / OPC6-CoA
* CoA / OPC4-CoA
* CoA / (+)-7-Isojasmonic acid CoA
* CoA / Citronellyl-CoA
* CoA / trans-Geranyl-CoA
* CoA / 5-Methylhex-4-enoyl-CoA
* CoA / Docosanoyl-CoA
* CoA / Tetracosanoyl-CoA
* CoA / Icosenoyl-CoA
* CoA / Docosenoyl-CoA
* CoA / Tetracosenoyl-CoA
* CoA / (13Z,16Z)-Docosadienoyl-CoA
* CoA / beta-Phenylalanoyl-CoA
* CoA / (25R)-3alpha,7alpha-Dihydroxy-5beta-cholestanoyl-CoA
* CoA / p-Coumaroyl-diketide-CoA
* CoA / Feruloyl-diketide-CoA
* CoA / (2S)-Ethylmalonyl-CoA
* CoA / Sulfoacetyl-CoA
* CoA / Fluoroacetyl-CoA
* CoA / 2-Hydroxybenzoyl-CoA
* CoA / 3,5,7-Trioxododecanoyl-CoA
* CoA / 2-Oxoglutaryl-CoA
* CoA / L-Carnitinyl-CoA
* CoA / 3-[(3aS,4S,7aS)-7a-Methyl-1,5-dioxo-octahydro-1H-inden-4-yl]propanoyl-CoA
* CoA / (25S)-3-Oxocholest-4-en-26-oyl-CoA
* CoA / 2-Hydroxy-7-methoxy-5-methyl-1-naphthoyl-CoA
* CoA / 3-(Methylthio)propanoyl-CoA
* CoA / Very-long-chain acyl-CoA
* CoA / 3-(Methylthio)acryloyl-CoA
* CoA / Palmitoleoyl-CoA
* CoA / 6-Methylsalicylyl-CoA
* CoA / 3-Hydroxy-7,8-dimethoxy-6-isopropoxy-2-naphthoyl-CoA
* CoA / L-Firefly luciferyl-CoA
* CoA / Medium-chain acyl-CoA
* CoA / Mycolipenoyl-CoA
* CoA / Very-long-chain alpha-carboxyacyl-CoA
* Glutathione / S-Acylglutathione
* Glutathione / S-Succinylglutathione
* Glutathione / (R)-S-Lactoylglutathione
* Glutathione / S-(2-Hydroxyacyl)glutathione
* Glutathione / 2-(S-Glutathionyl)acetyl glutathione
* Glutathione / S-(2-Chloroacetyl)glutathione
* Pantetheine 4'-phosphate / S-Acetylphosphopantetheine
* Cysteamine / S-Acetylthioethanolamine
* [Protein]-L-cysteine / [Protein]-S-(long-chain-acyl)-L-cysteine
* [Protein]-L-cysteine / S-Palmitoylprotein
* [Protein]-L-cysteine / [Protein]-S-[5-carboxy-1-(5-O-phosphono-beta-D-ribofuranosyl)pyridin-1-ium-3-carbonyl]-L-cysteine
* [Protein]-L-cysteine / [Protein]-S-[1-(5-O-phosphono-beta-D-ribofuranosyl)-5-(sulfanylcarbonyl)pyridin-1-ium-3-carbonyl]-L-cysteine
* [Dihydrolipoyllysine-residue succinyltransferase] S-glutaryldihydrolipoyllysine / Enzyme N6-(dihydrolipoyl)lysine
* Enzyme N6-(dihydrolipoyl)lysine / [Dihydrolipoyllysine-residue (2-methylpropanoyl)transferase] S-(3-methylbutanoyl)dihydrolipoyllysine
* Enzyme N6-(dihydrolipoyl)lysine / [Dihydrolipoyllysine-residue (2-methylpropanoyl)transferase] S-(2-methylpropanoyl)dihydrolipoyllysine
* Enzyme N6-(dihydrolipoyl)lysine / [Dihydrolipoyllysine-residue (2-methylpropanoyl)transferase] S-(2-methylbutanoyl)dihydrolipoyllysine
* Enzyme N6-(dihydrolipoyl)lysine / [Dihydrolipoyllysine-residue succinyltransferase] S-succinyldihydrolipoyllysine
* Enzyme N6-(dihydrolipoyl)lysine / [Dihydrolipoyllysine-residue acetyltransferase] S-acetyldihydrolipoyllysine
* Enzyme N6-(dihydrolipoyl)lysine / Enzyme N6-(S-propyldihydrolipoyl)lysine
* L-Cysteinyl-protein / S-Octanoyl-L-cysteinyl-protein

## Reactions
* Pyruvate + CoA + NAD+ <=> Acetyl-CoA + CO2 + NADH + H+ (R00209)
* Pyruvate + CoA + NADP+ <=> Acetyl-CoA + CO2 + NADPH + H+ (R00210)
* Pyruvate + CoA + Oxygen <=> Hydrogen peroxide + Acetyl-CoA + CO2 (R00211)
* Acetyl-CoA + Formate <=> CoA + Pyruvate (R00212)
* Acetyl-CoA + H2O <=> CoA + Acetate (R00227)
* Acetaldehyde + CoA + NAD+ <=> Acetyl-CoA + NADH + H+ (R00228)
* ATP + Acetate + CoA <=> ADP + Acetyl-CoA + Orthophosphate (R00229)
* Acetyl-CoA + Orthophosphate <=> CoA + Acetyl phosphate (R00230)
* ATP + Acetate + CoA <=> AMP + Diphosphate + Acetyl-CoA (R00235)
* Acetyl adenylate + CoA <=> AMP + Acetyl-CoA (R00236)
* 2 Acetyl-CoA <=> CoA + Acetoacetyl-CoA (R00238)
* Acetyl-CoA + L-Glutamate <=> CoA + N-Acetyl-L-glutamate (R00259)
* Acetyl-CoA + H2O + 2-Oxoglutarate <=> (R)-2-Hydroxybutane-1,2,4-tricarboxylate + CoA (R00271)
* Citrate + CoA <=> Acetyl-CoA + H2O + Oxaloacetate (R00351)
* ATP + Citrate + CoA <=> ADP + Orthophosphate + Acetyl-CoA + Oxaloacetate (R00352)
* Acetyl-CoA + Glycine <=> CoA + L-2-Amino-3-oxobutanoic acid (R00371)
* Acyl-CoA + H2O <=> CoA + Carboxylate (R00383)
* ATP + Medium-chain fatty acid + CoA <=> AMP + Diphosphate + Medium-chain acyl-CoA (R00389)
* ATP + Long-chain fatty acid + CoA <=> AMP + Diphosphate + Long-chain acyl-CoA (R00390)
* Acyl-CoA + Acetyl-CoA <=> CoA + 3-Oxoacyl-CoA (R00391)
* GTP + Carboxylate + CoA <=> GDP + Orthophosphate + Acyl-CoA (R00394)
* Acyl-CoA + Glycine <=> CoA + N-Acylglycine (R00395)
* D-Alanine + Acetyl-CoA <=> 2-Amino-4-oxopentanoic acid + CoA (R00399)
* ATP + Succinate + CoA <=> ADP + Orthophosphate + Succinyl-CoA (R00405)
* Succinyl-CoA + H2O <=> CoA + Succinate (R00407)
* GTP + Succinate + CoA <=> GDP + Orthophosphate + Succinyl-CoA (R00432)
* L-Lysine + Acetyl-CoA <=> N6-Acetyl-L-lysine + CoA (R00454)
* Glyoxylate + CoA + NADP+ <=> Oxalyl-CoA + NADPH + H+ (R00468)
* (S)-Malate + CoA <=> Acetyl-CoA + H2O + Glyoxylate (R00472)
* Acetyl-CoA + L-Aspartate <=> CoA + N-Acetyl-L-aspartate (R00487)
* S-Succinylglutathione + H2O <=> Glutathione + Succinate (R00499)
* S-Acylglutathione + H2O <=> Carboxylate + Glutathione (R00547)
* Acyl-CoA + L-Glutamine <=> CoA + N-Acyl-L-glutamine (R00577)
* L-Serine + Acetyl-CoA <=> O-Acetyl-L-serine + CoA (R00586)
* Acetyl-CoA + Alcohol <=> CoA + Acetic ester (R00627)
* 2 Benzoyl-CoA + L-Ornithine <=> 2 CoA + N2,N5-Dibenzoyl-L-ornithine (R00664)
* Acetyl-CoA + L-Phenylalanine <=> CoA + N-Acetyl-L-phenylalanine (R00693)
* 3-Oxopropanoate + CoA + NAD+ <=> Acetyl-CoA + CO2 + NADH + H+ (R00705)
* 3-Oxopropanoate + CoA + NADP+ <=> Acetyl-CoA + CO2 + NADPH + H+ (R00706)
* ITP + Succinate + CoA <=> IDP + Orthophosphate + Succinyl-CoA (R00727)
* 3-Oxopropanoate + CoA + NADP+ <=> Malonyl-CoA + NADPH + H+ (R00740)
* Succinyl-CoA + Acetyl-CoA <=> CoA + 3-Oxoadipyl-CoA (R00829)
* Succinyl-CoA + Glycine <=> 5-Aminolevulinate + CoA + CO2 (R00830)
* Succinyl-CoA + L-Arginine <=> CoA + N2-Succinyl-L-arginine (R00832)
* sn-Glycerol 3-phosphate + Acyl-CoA <=> 1-Acyl-sn-glycerol 3-phosphate + CoA (R00851)
* Propanoyl-CoA + 6 (S)-Methylmalonyl-CoA + 6 NADPH + 6 H+ <=> 6-Deoxyerythronolide B + 7 CoA + 6 CO2 + H2O + 6 NADP+ (R00918)
* ATP + Propanoate + CoA <=> ADP + Orthophosphate + Propanoyl-CoA (R00920)
* Propanoyl-CoA + Orthophosphate <=> Propanoyl phosphate + CoA (R00921)
* 2-Methyl-3-oxopropanoate + CoA + NAD+ <=> Propanoyl-CoA + CO2 + NADH + H+ (R00922)
* ATP + Propanoate + CoA <=> AMP + Diphosphate + Propanoyl-CoA (R00925)
* Propionyladenylate + CoA <=> AMP + Propanoyl-CoA (R00926)
* Propanoyl-CoA + Acetyl-CoA <=> CoA + 2-Methylacetoacetyl-CoA (R00927)
* 2-Methylcitrate + CoA <=> Propanoyl-CoA + Oxaloacetate + H2O (R00931)
* 2-Hydroxyglutarate + CoA <=> Propanoyl-CoA + H2O + Glyoxylate (R00932)
* (S)-Methylmalonate semialdehyde + CoA + NAD+ <=> Propanoyl-CoA + CO2 + NADH + H+ (R00935)
* ATP + Anthranilate + CoA <=> AMP + Diphosphate + Anthraniloyl-CoA (R00982)
* Malonyl-CoA + Anthranilate <=> CoA + N-Malonylanthranilate (R00989)
* (R)-2-Ethylmalate + CoA <=> Acetyl-CoA + H2O + 2-Oxobutanoate (R00998)
* Acyl-CoA + Glycerone phosphate <=> CoA + Acylglycerone phosphate (R01013)
* Acetyl-CoA + Choline <=> CoA + Acetylcholine (R01023)
* ATP + Biotin + CoA <=> AMP + Diphosphate + Biotinyl-CoA (R01075)
* Acetyl-CoA + L-Leucine <=> CoA + N-Acetyl-L-leucine (R01089)
* Acetyl-CoA + Putrescine <=> CoA + N-Acetylputrescine (R01154)
* Acetyl-CoA + L-Histidine <=> CoA + N-Acetyl-L-histidine (R01160)
* Butanal + CoA + NAD+ <=> Butanoyl-CoA + NADH + H+ (R01172)
* Butanal + CoA + NADP+ <=> Butanoyl-CoA + NADPH + H+ (R01173)
* Butanoyl-CoA + Orthophosphate <=> CoA + Butanoylphosphate (R01174)
* ATP + Butanoic acid + CoA <=> AMP + Diphosphate + Butanoyl-CoA (R01176)
* Acetyl-CoA + Butanoyl-CoA <=> CoA + 3-Oxohexanoyl-CoA (R01177)
* 3-Ethylmalate + CoA <=> Butanoyl-CoA + H2O + Glyoxylate (R01180)
* 2 Reduced ferredoxin + Acetyl-CoA + CO2 + 2 H+ <=> 2 Oxidized ferredoxin + Pyruvate + CoA (R01196)
* 2 Reduced ferredoxin + Succinyl-CoA + CO2 + 2 H+ <=> 2 Oxidized ferredoxin + 2-Oxoglutarate + CoA (R01197)
* 2 Oxidized ferredoxin + 2-Oxobutanoate + CoA <=> 2 Reduced ferredoxin + Propanoyl-CoA + CO2 + 2 H+ (R01199)
* Acetyl-CoA + D-Glucosamine <=> CoA + N-Acetyl-D-glucosamine (R01204)
* 3-Methyl-2-oxobutanoic acid + CoA + NAD+ <=> 2-Methylpropanoyl-CoA + CO2 + NADH + H+ (R01210)
* alpha-Isopropylmalate + CoA <=> Acetyl-CoA + 3-Methyl-2-oxobutanoic acid + H2O (R01213)
* ATP + (S)-Malate + CoA <=> ADP + Orthophosphate + L-Malyl-CoA (R01256)
* Palmitoyl-CoA + H2O <=> CoA + Hexadecanoic acid (R01274)
* Hexadecanal + CoA + NAD+ <=> Palmitoyl-CoA + NADH + H+ (R01277)
* ATP + Hexadecanoic acid + CoA <=> AMP + Palmitoyl-CoA + Diphosphate (R01280)
* Palmitoyl-CoA + L-Serine <=> 3-Dehydrosphinganine + CoA + CO2 (R01281)
* ATP + 4-Hydroxybenzoate + CoA <=> AMP + Diphosphate + 4-Hydroxybenzoyl-CoA (R01300)
* 4-Hydroxybenzoyl-CoA + H2O <=> 4-Hydroxybenzoate + CoA (R01301)
* Acyl-CoA + 1-Acyl-sn-glycero-3-phosphocholine <=> CoA + Phosphatidylcholine (R01318)
* Acyl-CoA + 2-Acyl-sn-glycero-3-phosphocholine <=> CoA + Phosphatidylcholine (R01319)
* ATP + Citrate + CoA <=> ADP + Orthophosphate + (3S)-Citryl-CoA (R01322)
* ATP + Acetoacetate + CoA <=> AMP + Diphosphate + Acetoacetyl-CoA (R01357)
* Acetoacetyl-CoA + H2O <=> Acetoacetate + CoA (R01358)
* Acyl-CoA + 2-Acylglycerol <=> CoA + Diacylglycerol (R01368)
* ATP + Long-chain fatty acid + [Protein]-L-cysteine <=> AMP + Diphosphate + [Protein]-S-(long-chain-acyl)-L-cysteine (R01407)
* ATP + Benzoate + CoA <=> AMP + Diphosphate + Benzoyl-CoA (R01422)
* Acyl-CoA + Cholesterol <=> CoA + Cholesterol ester (R01461)
* Acyl-CoA + Sphingosine <=> CoA + N-Acylsphingosine (R01496)
* Acetyl-CoA + Maltose <=> CoA + Acetyl-maltose (R01556)
* ATP + Oxalate + CoA <=> AMP + Diphosphate + Oxalyl-CoA (R01558)
* ATP + Arachidonate + CoA <=> AMP + Diphosphate + Arachidonyl-CoA (R01598)
* p-Coumaroyl-CoA + 3 Malonyl-CoA <=> Naringenin chalcone + 4 CoA + 3 CO2 (R01613)
* 3 Malonyl-CoA + p-Coumaroyl-CoA <=> 4 CoA + Resveratrol + 4 CO2 (R01614)
* 4-Hydroxycinnamyl aldehyde + CoA + NADP+ <=> p-Coumaroyl-CoA + NADPH + H+ (R01615)
* ATP + 4-Coumarate + CoA <=> AMP + Diphosphate + p-Coumaroyl-CoA (R01616)
* p-Coumaroyl-CoA + Agmatine <=> p-Coumaroylagmatine + CoA (R01617)
* Acetyl-CoA + Acyl-carrier protein <=> CoA + Acetyl-[acyl-carrier protein] (R01624)
* Malonyl-CoA + Acyl-carrier protein <=> CoA + Malonyl-[acyl-carrier protein] (R01626)
* 4-Methyl-2-oxopentanoate + CoA + NAD+ <=> 3-Methylbutanoyl-CoA + CO2 + NADH + H+ (R01651)
* (R)-S-Lactoylglutathione + H2O <=> Glutathione + (R)-Lactate (R01736)
* Acetyl-CoA + L-Homoserine <=> CoA + O-Acetyl-L-homoserine (R01776)
* Succinyl-CoA + L-Homoserine <=> CoA + O-Succinyl-L-homoserine (R01777)
* Arachidonyl-CoA + CDP-acylglycerol <=> CoA + CDP-diacylglycerol (R01798)
* Acetyl-CoA + N-Acetylneuraminate <=> CoA + N-Acetyl-4-O-acetylneuraminate (R01806)
* Acetyl-CoA + Hydrogen sulfide <=> CoA + Thioacetate (R01850)
* Acetyl-CoA + Kanamycin B <=> CoA + N6'-Acetylkanamycin-B (R01889)
* Palmitoyl-CoA + L-Carnitine <=> CoA + L-Palmitoylcarnitine (R01923)
* 2-Oxoadipate + CoA + NAD+ <=> Glutaryl-CoA + CO2 + NADH + H+ (R01933)
* Caffeic aldehyde + CoA + NADP+ <=> Caffeoyl-CoA + NADPH + H+ (R01941)
* ATP + Caffeate + CoA <=> AMP + Diphosphate + Caffeoyl-CoA (R01943)
* Caffeoyl-CoA + Putrescine <=> CoA + N-Caffeoylputrescine (R01944)
* Caffeoyl-CoA + Quinate <=> CoA + Chlorogenate (R01945)
* Caffeoyl-CoA + Isocitrate <=> CoA + 2-Caffeoylisocitrate (R01946)
* Palmitoyl-CoA + Glycoprotein <=> CoA + N-Palmitoylglycoprotein (R01952)
* (S)-3-Hydroxy-3-methylglutaryl-CoA + CoA <=> Acetyl-CoA + H2O + Acetoacetyl-CoA (R01978)
* Acyl-CoA + Long-chain alcohol <=> CoA + Long-chain alcohol wax ester (R01999)
* Acetyl-CoA + D-Glucosamine 6-phosphate <=> CoA + N-Acetyl-D-glucosamine 6-phosphate (R02058)
* (R)-Mevalonate + CoA + 2 NAD+ <=> (S)-3-Hydroxy-3-methylglutaryl-CoA + 2 NADH + 2 H+ (R02081)
* (R)-Mevalonate + CoA + 2 NADP+ <=> (S)-3-Hydroxy-3-methylglutaryl-CoA + 2 NADPH + 2 H+ (R02082)
* (S)-3-Hydroxy-3-methylglutaryl-CoA + H2O <=> CoA + 3-Hydroxy-3-methylglutarate (R02083)
* Palmitoyl-CoA + Dolichol <=> CoA + Dolichyl palmitate (R02138)
* Histamine + Acetyl-CoA <=> 4-(beta-Acetylaminoethyl)imidazole + CoA (R02152)
* Acetyl-CoA + D-Amino acid <=> CoA + N-Acetyl-D-amino acid (R02191)
* Coniferyl aldehyde + CoA + NADP+ <=> Feruloyl-CoA + NADPH + H+ (R02193)
* ATP + Ferulate + CoA <=> AMP + Diphosphate + Feruloyl-CoA (R02194)
* Feruloyl-CoA + Quinate <=> CoA + 5-O-Feruloylquinic acid (R02195)
* Sinapoyl aldehyde + CoA + NADP+ <=> Sinapoyl-CoA + NADPH + H+ (R02220)
* ATP + Sinapate + CoA <=> AMP + Diphosphate + Sinapoyl-CoA (R02221)
* Stearoyl-CoA + Malonyl-CoA + 2 NADPH + 2 H+ <=> Eicosanoyl-CoA + CO2 + 2 NADP+ + CoA + H2O (R02224)
* Phosphatidate + CoA <=> 1-Acyl-sn-glycerol 3-phosphate + Acyl-CoA (R02241)
* Acyl-CoA + 2-Acyl-sn-glycerol 3-phosphate <=> CoA + Phosphatidate (R02242)
* Triacylglycerol + CoA <=> 1,2-Diacyl-sn-glycerol + Acyl-CoA (R02251)
* ATP + trans-Cinnamate + CoA <=> AMP + Diphosphate + Cinnamoyl-CoA (R02255)
* Acyl-CoA + Retinol <=> CoA + Retinyl ester (R02366)
* Palmitoyl-CoA + Retinol <=> CoA + Retinyl palmitate (R02367)
* Palmitoyl-CoA + Ecdysone <=> CoA + Ecdysone palmitate (R02375)
* Feruloyl-CoA + Tyramine <=> CoA + N-Feruloyltyramine (R02385)
* Acetyl-CoA + Aniline <=> CoA + Acetanilide (R02387)
* Acetyl-CoA + Carnitine <=> CoA + O-Acetylcarnitine (R02396)
* ATP + Glutarate + CoA <=> ADP + Orthophosphate + Glutaryl-CoA (R02402)
* ATP + Itaconate + CoA <=> ADP + Orthophosphate + Itaconyl-CoA (R02404)
* GTP + Itaconate + CoA <=> GDP + Orthophosphate + Itaconyl-CoA (R02405)
* ITP + Itaconate + CoA <=> IDP + Orthophosphate + Itaconyl-CoA (R02406)
* p-Coumaroyl-CoA + Shikimate <=> CoA + 4-Coumaroylshikimate (R02416)
* 3 Malonyl-CoA + Benzoyl-CoA <=> 4 CoA + 2,4,6-Trihydroxybenzophenone + 3 CO2 (R02447)
* alpha-Oxo-benzeneacetic acid + CoA + NAD+ <=> Benzoyl-CoA + CO2 + NADH + H+ (R02450)
* Benzoyl-CoA + Glycine <=> CoA + Hippurate (R02452)
* Benzoyl-CoA + Anthranilate <=> CoA + N-Benzoylanthranilate (R02453)
* Acetyl-CoA + D-Tryptophan <=> CoA + N-Acetyl-D-tryptophan (R02481)
* Malonyl-CoA + D-Tryptophan <=> CoA + N2-Malonyl-D-tryptophan (R02482)
* 3 Malonyl-CoA + Cinnamoyl-CoA <=> 4 CoA + Pinosylvin + 4 CO2 (R02505)
* Cinnamaldehyde + CoA + NADP+ <=> Cinnamoyl-CoA + NADPH + H+ (R02506)
* (R)-S-Lactoylglutathione <=> Glutathione + Methylglyoxal (R02530)
* ATP + Phenylacetic acid + CoA <=> AMP + Diphosphate + Phenylacetyl-CoA (R02539)
* Acyl-CoA + Sphingosyl-phosphocholine <=> CoA + Sphingomyelin (R02543)
* Acetyl-CoA + Enzyme N6-(dihydrolipoyl)lysine <=> CoA + [Dihydrolipoyllysine-residue acetyltransferase] S-acetyldihydrolipoyllysine (R02569)
* Succinyl-CoA + Enzyme N6-(dihydrolipoyl)lysine <=> CoA + [Dihydrolipoyllysine-residue succinyltransferase] S-succinyldihydrolipoyllysine (R02570)
* Glutaryl-CoA + Enzyme N6-(dihydrolipoyl)lysine <=> CoA + [Dihydrolipoyllysine-residue succinyltransferase] S-glutaryldihydrolipoyllysine (R02571)
* Phenylacetyl-CoA + L-Glutamine <=> CoA + Phenylacetylglutamine (R02576)
* Acetyl-CoA + beta-D-Galactoside <=> CoA + 6-Acetyl-beta-D-galactoside (R02616)
* 2,3-Dehydroacyl-CoA + sn-Glycerol 3-phosphate <=> CoA + 1-Acyl-sn-glycerol 3-phosphate (R02617)
* Long-chain aldehyde + CoA + NADP+ <=> Long-chain acyl-CoA + NADPH + H+ (R02620)
* 2-Methylpropanoyl-CoA + Enzyme N6-(dihydrolipoyl)lysine <=> CoA + [Dihydrolipoyllysine-residue (2-methylpropanoyl)transferase] S-(2-methylpropanoyl)dihydrolipoyllysine (R02662)
* 2,3-Dehydroacyl-CoA + 1,2-Diacyl-sn-glycerol <=> CoA + Triacylglycerol (R02694)
* ATP + 4-Hydroxyphenylacetate + CoA <=> AMP + Diphosphate + 4-Hydroxyphenylacetyl-CoA (R02699)
* 2,3-Dehydroacyl-CoA + 1-Acyl-sn-glycerol 3-phosphate <=> CoA + Phosphatidate (R02760)
* (S)-Methylmalonyl-CoA + H2O <=> Methylmalonate + CoA (R02764)
* dTDP-4-acetamido-4,6-dideoxy-D-glucose + 2-Oxoglutarate + CoA <=> dTDP-4-oxo-6-deoxy-D-glucose + L-Glutamate + Acetyl-CoA (R02772)
* ATP + Cholic acid + CoA <=> AMP + Diphosphate + Choloyl-CoA (R02794)
* Acetyl-CoA + Cortisol <=> CoA + Cortisol 21-acetate (R02837)
* Sinapoyl-CoA + D-Glucarate <=> CoA + O-Sinapoylglucarate (R02899)
* Acetyl-CoA + Serotonin <=> CoA + N-Acetylserotonin (R02911)
* ATP + 2-Furoate + CoA <=> AMP + Diphosphate + 2-Furoyl-CoA (R02986)
* Acetyl-CoA + Monoterpenol <=> CoA + Monoterpenol acetate ester (R03017)
* 3-Propylmalate + CoA <=> Pentanoyl-CoA + H2O + Glyoxylate (R03040)
* Acetyl-CoA + Gentamicin C1a <=> CoA + N2'-Acetylgentamicin C1a (R03056)
* Cephalosporin C + CoA <=> Deacetylcephalosporin C + Acetyl-CoA (R03064)
* Acetyl-CoA + Chloramphenicol <=> CoA + Chloramphenicol 3-acetate (R03065)
* (R)-Lactaldehyde + Glutathione + NAD+ <=> (R)-S-Lactoylglutathione + NADH + H+ (R03082)
* Acyl-CoA + 1-(1-Alkenyl)-sn-glycero-3-phosphocholine <=> CoA + Plasmenylcholine (R03109)
* 3-Hydroxypropionyl-CoA + Orthophosphate + ADP <=> 3-Hydroxypropanoate + CoA + ATP (R03157)
* 3-Hydroxypropanoate + CoA <=> 3-Hydroxypropionyl-CoA + H2O (R03158)
* Acetyl-CoA + N6-Hydroxy-L-lysine <=> CoA + N6-Acetyl-N6-hydroxy-L-lysine (R03168)
* (S)-3-Methyl-2-oxopentanoic acid + CoA + NAD+ <=> (S)-2-Methylbutanoyl-CoA + CO2 + NADH + H+ (R03171)
* (S)-2-Methylbutanoyl-CoA + Enzyme N6-(dihydrolipoyl)lysine <=> CoA + [Dihydrolipoyllysine-residue (2-methylpropanoyl)transferase] S-(2-methylbutanoyl)dihydrolipoyllysine (R03174)
* ATP + Pimelate + CoA <=> AMP + Diphosphate + Pimeloyl-CoA (R03209)
* Pimeloyl-CoA + L-Alanine <=> 8-Amino-7-oxononanoate + CoA + CO2 (R03210)
* Acetyl-CoA + Deacetylvindoline <=> CoA + Vindoline (R03230)
* 3-Hydroxy-2-methylpropanoyl-CoA + H2O <=> 3-Hydroxy-2-methylpropanoate + CoA (R03352)
* Caffeoyl-CoA + (R)-3-(3,4-Dihydroxyphenyl)lactate <=> CoA + Rosmarinate (R03374)
* (S)-Methylmalonate semialdehyde + CoA + NAD+ <=> (R)-Methylmalonyl-CoA + NADH + H+ (R03381)
* Methylmalonate + CoA + ATP <=> (R)-Methylmalonyl-CoA + AMP + Diphosphate (R03383)
* Acetyl-CoA + 1-Organyl-2-lyso-sn-glycero-3-phosphocholine <=> CoA + 2-Acetyl-1-alkyl-sn-glycero-3-phosphocholine (R03437)
* Acyl-CoA + 1-Organyl-2-lyso-sn-glycero-3-phosphocholine <=> CoA + 1-Radyl-2-acyl-sn-glycero-3-phosphocholine (R03438)
* Acetyl-CoA + 1-Alkyl-sn-glycero-3-phosphate <=> CoA + 2-Acetyl-1-alkyl-sn-glycero-3-phosphate (R03455)
* Acetyl-CoA + Histone-L-lysine <=> CoA + Histone N6-acetyl-L-lysine (R03552)
* Acetyl-CoA + Imidazole <=> CoA + N-Acetylimidazole (R03621)
* ATP + Phytanate + CoA <=> AMP + Diphosphate + Phytanoyl-CoA (R03631)
* Acetyl-CoA + Cysteamine <=> CoA + S-Acetylthioethanolamine (R03668)
* Mesaconate + CoA <=> 2-Methylfumaryl-CoA + H2O (R03695)
* Choloyl-CoA + Glycine <=> CoA + Glycocholate (R03718)
* Propanoyl-CoA + Choloyl-CoA <=> CoA + 3alpha,7alpha,12alpha-Trihydroxy-5beta-24-oxocholestanoyl-CoA (R03719)
* Choloyl-CoA + Taurine <=> CoA + Taurocholate (R03720)
* Feruloyl-CoA + D-Galactarate <=> CoA + O-Feruloylgalactarate (R03727)
* (2S,3S)-2-Hydroxytridecane-1,2,3-tricarboxylate + CoA <=> Lauroyl-CoA + H2O + Oxaloacetate (R03735)
* Acyl-CoA + 1-Acylglycerol <=> CoA + 1,2-Diacyl-sn-glycerol (R03755)
* 2,3-Dehydroacyl-CoA + 1-Acylglycerol <=> CoA + 1,2-Diacyl-sn-glycerol (R03756)
* Acetyl-CoA + 2-Arylethylamine <=> CoA + N-Acetyl-2-arylethylamine (R03760)
* Biotinyl-5'-AMP + CoA <=> AMP + Biotinyl-CoA (R03762)
* Acetyl-CoA + Gentamicin C <=> CoA + N3-Acetylgentamicin C (R03767)
* Octanoyl-CoA + Acetyl-CoA <=> CoA + 3-Oxodecanoyl-CoA (R03778)
* Octanoyl-CoA + L-Carnitine <=> CoA + L-Octanoylcarnitine (R03779)
* 2,3-Dehydroacyl-CoA + 2-Acylglycerol <=> CoA + 1,2-Diacyl-sn-glycerol (R03838)
* Lauroyl-CoA + Acetyl-CoA <=> CoA + 3-Oxotetradecanoyl-CoA (R03858)
* (3S,4S)-3-Hydroxytetradecane-1,3,4-tricarboxylate + CoA <=> Lauroyl-CoA + H2O + 2-Oxoglutarate (R03859)
* Sinapoyl-CoA + D-Glucono-1,5-lactone <=> CoA + O-Sinapoylglucarolactone (R03861)
* Acetyl-CoA + D-Phenylalanine <=> CoA + N-Acetyl-D-phenylalanine (R03903)
* Acetyl-CoA + Alkane-alpha,omega-diamine <=> CoA + N-Acetyldiamine (R03910)
* ATP + 4-Chlorobenzoate + CoA <=> AMP + Diphosphate + 4-Chlorobenzoyl-CoA (R03932)
* Sinapoyl-CoA + Hydroxymalonate <=> CoA + Sinapoyltartronate (R03965)
* Chenodeoxycholate + CoA <=> Chenodeoxycholoyl-CoA + H2O (R03974)
* Tetradecanoyl-CoA + Acetyl-CoA <=> CoA + 3-Oxopalmitoyl-CoA (R03991)
* Tetradecanoyl-CoA + N-Terminal-glycyl-[protein] <=> CoA + N-Terminal-N-tetradecanoylglycyl-[protein] (R03992)
* (E,E)-Piperoyl-CoA + Piperidine <=> CoA + Piperine (R03994)
* Palmitoyl-CoA + Mucus glycoprotein <=> CoA + O-Palmitoylglycoprotein (R04021)
* Palmitoyl-CoA + Myelin proteolipid <=> CoA + Myelin proteolipid O-palmitoylprotein (R04022)
* Acetyl-CoA + Hydroxylaminobenzene <=> CoA + N-(Acetyloxy)benzenamine (R04024)
* ATP + 2-Succinylbenzoate + CoA <=> AMP + Diphosphate + 2-Succinylbenzoyl-CoA (R04030)
* Malonyl-CoA + 3,4-Dichloroaniline <=> CoA + N-(3,4-Dichlorophenyl)-malonamate (R04050)
* S-(2-Hydroxyacyl)glutathione + H2O <=> Glutathione + 2-Hydroxy carboxylate (R04090)
* 3-Methylbutanoyl-CoA + Enzyme N6-(dihydrolipoyl)lysine <=> CoA + [Dihydrolipoyllysine-residue (2-methylpropanoyl)transferase] S-(3-methylbutanoyl)dihydrolipoyllysine (R04097)
* 2-Succinylbenzoyl-CoA <=> 1,4-Dihydroxy-2-naphthoate + CoA (R04150)
* ATP + alpha,omega-Dicarboxylic acid + CoA <=> AMP + Diphosphate + omega-Carboxyacyl-CoA (R04157)
* Acetyl-CoA + [alpha-Tubulin]-L-lysine <=> CoA + [alpha-Tubulin]-N6-acetyl-L-lysine (R04192)
* 2-Methylbut-2-enoyl-CoA + 13-Hydroxylupanine <=> CoA + 13-(2-Methylcrotonoyl)oxylupanine (R04205)
* Oxalyl-CoA + L-2,3-Diaminopropanoate <=> CoA + 3-(Carboxycarbonylamino)-L-alanine (R04211)
* n (R)-3-Hydroxybutanoyl-CoA <=> Poly-beta-hydroxybutyrate + n CoA (R04254)
* Acetyl-CoA + Ribosomal-protein L-alanine <=> CoA + Ribosomal-protein N-acetyl-L-alanine (R04316)
* Acetyl-CoA + 2-Deoxystreptamine antibiotic <=> CoA + N3-Acetyl-2-deoxystreptamine antibiotic (R04348)
* Malonyl-CoA + Flavonol 3-O-beta-D-glucoside <=> CoA + Flavonol 3-O-(6-O-malonyl-beta-D-glucoside) (R04356)
* Acyl-CoA + 1-Alkyl-sn-glycero-3-phosphate <=> CoA + 2-Acyl-1-alkyl-sn-glycero-3-phosphate (R04361)
* Acyl-CoA + 1-Alkyl-2-acetyl-sn-glycerol <=> CoA + 1-O-Alkyl-2-acetyl-3-acyl-sn-glycerol (R04363)
* 2,3,4,5-Tetrahydrodipicolinate + Acetyl-CoA + H2O <=> N-Acetyl-L-2-amino-6-oxopimelate + CoA (R04364)
* Succinyl-CoA + 2,3,4,5-Tetrahydrodipicolinate + H2O <=> CoA + N-Succinyl-2-L-amino-6-oxoheptanedioate (R04365)
* Acyl-CoA + 1-(1-Alkenyl)-sn-glycero-3-phosphoethanolamine <=> CoA + O-1-Alk-1-enyl-2-acyl-sn-glycero-3-phosphoethanolamine (R04413)
* Acetyl-CoA + Heparan sulfate alpha-D-glucosaminide <=> CoA + Heparan sulfate N-acetyl-alpha-D-glucosaminide (R04466)
* Phosphatidylethanolamine + CoA <=> 1-Acyl-sn-glycero-3-phosphoethanolamine + Acyl-CoA (R04480)
* Acetyl-CoA + alpha-2,8-Linked polymer of sialic acid <=> CoA + Polysialic acid acetylated at O-7 (R04484)
* ATP + 3alpha,7alpha-Dihydroxy-5beta-cholestanate + CoA <=> AMP + Diphosphate + 3alpha,7alpha-Dihydroxy-5beta-cholestanoyl-CoA (R04507)
* Propanoyl-CoA + Chenodeoxycholoyl-CoA <=> CoA + 3alpha,7alpha-Dihydroxy-5beta-cholestanoyl-CoA (R04546)
* ATP + 3alpha,7alpha,12alpha-Trihydroxy-5beta-cholestanoate + CoA <=> AMP + Diphosphate + 3alpha,7alpha,12alpha-Trihydroxy-5beta-cholestanoyl-CoA (R04580)
* S-Acetylphosphopantetheine + Holo-[citrate (pro-3S)-lyase] <=> Pantetheine 4'-phosphate + Acetyl-[citrate (pro-3S)-lyase] (R04588)
* Malonyl-CoA + Apigenin 7-O-[beta-D-apiosyl-(1->2)-beta-D-glucoside] <=> CoA + Malonylapiin (R04618)
* 3 Malonyl-CoA + 3-Hydroxybenzoyl-CoA <=> 4 CoA + 2,3',4,6-Tetrahydroxybenzophenone + 3 CO2 (R04709)
* Acetyl-CoA + Salutaridinol <=> CoA + 7-O-Acetylsalutaridinol (R04723)
* Decanoyl-CoA + Acetyl-CoA <=> CoA + 3-Oxododecanoyl-CoA (R04742)
* Hexanoyl-CoA + Acetyl-CoA <=> CoA + 3-Oxooctanoyl-CoA (R04747)
* L-Glutamate + 4-Hydroxyphenylacetyl-CoA <=> CoA + 4-Hydroxyphenylacetylglutamic acid (R04776)
* 4-Hydroxyphenylacetyl-CoA + Glycine <=> p-Hydroxyphenylacetylglycine + CoA (R04777)
* Propanoyl-CoA + Chenodeoxycholoyl-CoA <=> CoA + 3alpha,7alpha-Dihydroxy-5beta-24-oxocholestanoyl-CoA (R04811)
* Isopenicillin N + Phenylacetyl-CoA + H2O <=> Penicillin G + L-2-Aminoadipate + CoA (R04868)
* Acetyl-CoA + S-Substituted L-cysteine <=> CoA + S-Substituted N-acetyl-L-cysteine (R04950)
* 2-Propylmalate + CoA <=> 2-Oxopentanoic acid + Acetyl-CoA + H2O (R05063)
* (S)-3-Hydroxyisobutyryl-CoA + H2O <=> CoA + (S)-3-Hydroxyisobutyrate (R05064)
* Piperideine + Acetoacetyl-CoA + H2O <=> Pelletierine + CoA + CO2 (R05129)
* p-Coumaroyl-CoA + Anthocyanidin-3,5-diglucoside <=> CoA + Anthocyanidin 3-glucoside-5-hydroxycinnamoylglucoside (R05163)
* Acetyl-CoA + n Malonyl-CoA + 2n NADPH + 2n H+ <=> Long-chain fatty acid + n CO2 + 2n NADP+ + (n+1) CoA + n H2O (R05188)
* Acetyl-CoA + n Malonyl-CoA + 2n NADPH + 4n H+ <=> Long-chain acyl-CoA + n CoA + n CO2 + 2n NADP+ + n H2O (R05190)
* 4,8,12-Trimethyltridecanoyl-CoA + Propanoyl-CoA <=> 3-Oxopristanoyl-CoA + CoA (R05330)
* 3-Methylbutanoyl-CoA + 3 Malonyl-CoA <=> 4 CoA + 3 CO2 + Phlorisovalerophenone (R05331)
* Acetyl-CoA + alpha-D-Glucosamine 1-phosphate <=> CoA + N-Acetyl-alpha-D-glucosamine 1-phosphate (R05332)
* Ethylene oxide + CoA + NAD+ <=> Acetyl-CoA + NADH + H+ (R05351)
* CoA + ATP + 2,4-Dichlorobenzoate <=> Diphosphate + 2,4-Dichlorobenzoyl-CoA + AMP (R05451)
* 3-Oxo-3-phenylpropanoate + CoA + ATP <=> Diphosphate + Benzoylacetyl-CoA + AMP (R05452)
* 2-Succinylbenzoyl-CoA <=> Spirodilactone + CoA (R05455)
* Benzoylacetyl-CoA + CoA <=> Benzoyl-CoA + Acetyl-CoA (R05506)
* 3-(2-Hydroxyphenyl)propanoate + ATP + CoA + FAD + NAD+ <=> Salicylate + AMP + Diphosphate + FADH2 + Acetyl-CoA + NADH + H+ (R05537)
* 2-Amino-5-oxocyclohex-1-enecarbonyl-CoA + 2 H2O <=> 1,4-Cyclohexanedione + Ammonia + CO2 + CoA (R05546)
* 3-Oxopimeloyl-CoA + CoA <=> Glutaryl-CoA + Acetyl-CoA (R05586)
